MNXR103338: Putrescine transport via ABC system

Reaction: putrescine (MNXM118) [side 1] + H(+) (MNXM1) [side 1] + ADP (MNXM40333) [side 1] + phosphate (MNXM9) [side 1] = putrescine (MNXM118) [side 2] + ATP (MNXM3) [side 1] + H2O (WATER) [side 1]
Mass and charge balanced. Transport between compartments.
Compounds:
- putrescine (MNXM118; chebi:326268), C4H14N2, charge 2, SMILES [NH3+]CCCC[NH3+]
- H(+) (MNXM1; mnx:PROTON), H, charge 1, SMILES [H+]
- ADP (MNXM40333; chebi:456216), C10H12N5O10P2, charge -3, SMILES NC1=NC=NC2=C1N=CN2[C@@H]1O[C@H](COP(=O)([O-])OP(=O)([O-])[O-])[C@@H](O)[C@H]1O
- phosphate (MNXM9; chebi:43474), HO4P, charge -2, SMILES [H]OP(=O)([O-])[O-]
- ATP (MNXM3; chebi:30616), C10H12N5O13P3, charge -4, SMILES NC1=NC=NC2=C1N=CN2[C@@H]1O[C@H](COP(=O)([O-])OP(=O)([O-])OP(=O)([O-])[O-])[C@@H](O)[C@H]1O
- H2O (WATER; mnx:WATER), H2O, charge 0, SMILES [H]O[H]
EC numbers: 3.6.3.31 (Transferred entry: 7.6.2.11); 7.6.2.11 (ABC-type polyamine transporter); 7.6.2.16 (ABC-type putrescine transporter)

The same reaction in each source database:
- BiGG PTRCabc (Putrescine transport via ABC system): ADP C10H12N5O10P2 [cytosol] + H+ [cytosol] + Phosphate [cytosol] + Putrescine [cytosol] = ATP C10H12N5O13P3 [cytosol] + H2O H2O [cytosol] + Putrescine [extracellular]
- BiGG PTRCabcpp (Putrescine transport via ABC system (periplasm)): ADP C10H12N5O10P2 [cytosol] + H+ [cytosol] + Phosphate [cytosol] + Putrescine [cytosol] = ATP C10H12N5O13P3 [cytosol] + H2O H2O [cytosol] + Putrescine [periplasm]
- MetaCyc ABC-25-RXN: ATP [inside] + putrescine [outside] + H2O [inside] => ADP [inside] + phosphate [inside] + putrescine [inside] + H+ [inside]
- ModelSEED rxn05163 (putrescine transport via ABC system; ABC-25-RXN.cp; PTRCabc; Putrescine-ABC transport; spermidine/putrescine ABC transporter permease protein): H2O [inside] + ATP [inside] + Putrescine [outside] = ADP [inside] + Phosphate [inside] + H+ [inside] + Putrescine [inside]
- ModelSEED rxn09213 (ABC-25-RXN.cp; Putrescine-ABC transport; putrescine transport via ABC system; spermidine/putrescine ABC transporter permease protein): H2O [inside] + ATP [inside] + Putrescine [outside] = ADP [inside] + Phosphate [inside] + H+ [inside] + Putrescine [inside]
- ModelSEED rxn11263 (spermidine/putrescine ABC transporter permease protein; ABC-25-RXN.cp; Putrescine-ABC transport; putrescine transport via ABC system; rll_329): H2O [inside] + ATP [inside] + Putrescine [outside] = ADP [inside] + Phosphate [inside] + H+ [inside] + Putrescine [inside]
- VMH PTRCabc: Water [cytosol] + ATP [cytosol] + Putrescine [extracellular] => h [cytosol] + ADP [cytosol] + hydrogenphosphate [cytosol] + Putrescine [cytosol]
- VMH PTRCabcpp: Water [cytosol] + ATP [cytosol] + Putrescine [periplasm] => h [cytosol] + ADP [cytosol] + hydrogenphosphate [cytosol] + Putrescine [cytosol]
